Curated chemical-gene interactions, Comparative Toxicogenomics Database
Organism: Sus scrofa

Interactions in context:
- [the compound binds to CHRM2 protein] affects the reaction [1,3-bis(4-(phthalimidomethoxyiminomethyl)pyridinium-1-yl)propane binds to CHRM2 protein] (PMID 16362429)

Compound: Oxotremorine (MeSH D010095)
